LDHA (Homo sapiens): relations recorded in Recon X
These relations were computed from reaction records, so a cited paper may support only one of the underlying steps.

LDHA catalyses a step that follows the step catalysed by ABAT [PMID 4066712, 7721088, 7814412, 10407778]; AGXT2 [PMID 9038835, 9783918, 9927705, 11276087, 15240345, 15987839 and 1 more]; ALDH18A1 [PMID 2296157, 6487654, 9927705, 15987839]; ALDH1A1 [PMID 2296157, 2440048, 6487654, 11377399, 15240094, 15987839]; ALDH1A2 [PMID 2296157, 2440048, 6487654, 11377399, 15240094, 15987839]; ALDH1A3 [PMID 2296157, 2440048, 6487654, 11377399, 15240094, 15987839]; ALDH1B1 [PMID 2296157, 6487654, 9927705, 15987839]; ALDH2 [PMID 2296157, 6487654, 9927705, 15987839]; ALDH3A1 [PMID 2296157, 2440048, 6487654, 11377399, 15240094, 15987839]; ALDH3A2 [PMID 2296157, 2440048, 6487654, 11377399, 15240094, 15987839]; ALDH3B1 [PMID 2296157, 2440048, 6487654, 11377399, 15240094, 15987839]; ALDH3B2 [PMID 2296157, 2440048, 6487654, 11377399, 15240094, 15987839]; ALDH4A1 [PMID 454616, 2088925, 2296157, 6487654, 9927705, 15663181 and 1 more]; ALDH5A1 [PMID 2296157, 6487654, 9927705, 15987839]; ALDH6A1 [PMID 2296157, 6487654, 9927705, 15987839]; ALDH7A1 [PMID 2296157, 2440048, 6487654, 11377399, 15240094, 15987839]; ALDH9A1 [PMID 2296157, 2440048, 6487654, 11377399, 15240094, 15987839]; APRT [PMID 6014, 20958, 2440048, 4383524, 4391087, 7107625 and 6 more]; AQP9 [PMID 9733774, 9927705, 12096044, 15987839, 16126913]; CAD [PMID 5635456, 6469715, 10347152, 14635115]; CTH [PMID 10108, 21765, 6461656, 10727430, 11276087, 15189131 and 2 more]; CYB5D1 [PMID 2440048, 11377399, 15240094, 18831974]; ETNPPL [PMID 9038835, 9783918, 9927705, 15240345, 15987839]; FASN [PMID 4066712, 4424886, 4441366, 5099217, 7814412, 8329439 and 4 more]; GOT1 [PMID 7054184, 7113743, 15189131].
LDHA catalyses a step that follows the step catalysed by GPT [PMID 1931970, 2440048, 11276087, 11377399, 11863375, 15240094]; GPT2 [PMID 2440048, 11276087, 11377399, 11863375, 15240094]; HPRT1 [PMID 6014, 20958, 2440048, 4383524, 4391087, 7107625 and 6 more]; LDHD [PMID 2440048, 11276087, 11377399, 11955284, 12127981, 15240094]; ME1 [PMID 1935931, 1993674, 1996957, 2440048, 3435492, 7757881 and 12 more]; ME2 [PMID 1993674, 9927705, 11276087, 15987839]; ME3 [PMID 1993674, 9927705, 11276087, 15987839]; MPST [PMID 2440048, 4828222, 11276087, 11377399, 15240094, 16107337]; NME1 [PMID 2440048, 8967971, 10585400, 11377399, 15240094]; NME1-NME2 [PMID 2440048, 8967971, 10585400, 11377399, 15240094]; NME2 [PMID 2440048, 8967971, 10585400, 11377399, 15240094]; NME3 [PMID 2440048, 8967971, 10585400, 11377399, 15240094]; NME4 [PMID 2440048, 8967971, 10585400, 11377399, 15240094]; NME5 [PMID 2440048, 8967971, 10585400, 11377399, 15240094]; NME6 [PMID 2440048, 8967971, 10585400, 11377399, 15240094]; NME7 [PMID 2440048, 8967971, 10585400, 11377399, 15240094]; OXCT1 [PMID 4066712, 7814412, 10964512, 11756565]; OXCT2 [PMID 4066712, 7814412, 10964512, 11756565]; PKLR [PMID 1896471, 1996957, 2040271, 2440048, 3126495, 3435492 and 12 more]; PKM [PMID 1854723, 1896471, 1996957, 2040271, 2440048, 3126495 and 13 more]; SDHA [PMID 4066712, 6945861, 7814412]; SDHB [PMID 4066712, 6945861, 7814412]; SDHC [PMID 4066712, 6945861, 7814412]; SDHD [PMID 4066712, 6945861, 7814412]; SDS [PMID 10108, 21765, 11276087, 12361482, 18342636].
LDHA catalyses a step that follows the step catalysed by SLC16A3 [PMID 10108, 21765, 2440048, 7835905, 8476015, 9425115 and 11 more]; SLC16A7 [PMID 10108, 21765, 2440048, 7835905, 8476015, 9425115 and 13 more]; SLC16A8 [PMID 2440048, 7835905, 8476015, 9425115, 9508842, 9649795 and 10 more]; SLC25A10 [PMID 4066712, 7814412, 14598172]; SLC7A6 [PMID 2440048, 11377399, 12739169, 15240094]; SLC7A9 [PMID 10108, 21765, 2440048, 11377399, 12739169, 15240094]; SUCLA2 [PMID 4066712, 7814412, 9765291]; SUCLG1 [PMID 4066712, 7814412, 9765291]; SUCLG2 [PMID 4066712, 7814412, 9765291]; TMEM54 [PMID 2440048, 11377399, 15240094]; UROD [PMID 4066712, 4424886, 4441366, 5099217, 7814412, 8329439 and 2 more].
LDHA catalyses a step that precedes the step catalysed by ABAT [PMID 4066712, 7721088, 7814412, 10407778]; ABCD1 [PMID 4066712, 7814412, 14598172]; ALDH4A1 [PMID 454616, 2088925, 9927705, 15663181, 15987839]; APRT [PMID 6014, 20958, 2440048, 4383524, 4391087, 7107625 and 6 more]; AQP9 [PMID 2440048, 9733774, 11377399, 12096044, 15240094, 16126913]; CAD [PMID 2440048, 6469715, 10347152, 11377399, 15240094]; CTPS1 [PMID 1296212, 3003500, 4762917, 4797019, 4822504, 5059882 and 3 more]; CTPS2 [PMID 1296212, 3003500, 4762917, 4797019, 4822504, 5059882 and 3 more]; CYB5D1 [PMID 2440048, 11377399, 15240094, 18831974]; DLD [PMID 9927705, 12372595, 15987839, 16436377]; FASN [PMID 4066712, 4424886, 4441366, 5099217, 7814412, 8329439 and 4 more]; GOT1 [PMID 7054184, 7113743, 15189131]; GPT [PMID 2440048, 11377399, 11863375, 15240094]; GPT2 [PMID 2440048, 11377399, 11863375, 15240094]; HPRT1 [PMID 6014, 20958, 2440048, 4383524, 4391087, 7107625 and 6 more]; LDHD [PMID 2440048, 11377399, 11955284, 12127981, 15240094]; MPST [PMID 4828222, 7054184]; NME1 [PMID 1296212, 2440048, 3003500, 4762917, 4797019, 4822504 and 6 more]; NME1-NME2 [PMID 1296212, 2440048, 3003500, 4762917, 4797019, 4822504 and 6 more]; NME2 [PMID 1296212, 2440048, 3003500, 4762917, 4797019, 4822504 and 6 more]; NME3 [PMID 1296212, 2440048, 3003500, 4762917, 4797019, 4822504 and 6 more]; NME4 [PMID 1296212, 2440048, 3003500, 4762917, 4797019, 4822504 and 6 more]; NME5 [PMID 1296212, 2440048, 3003500, 4762917, 4797019, 4822504 and 6 more]; NME6 [PMID 1296212, 2440048, 3003500, 4762917, 4797019, 4822504 and 6 more]; NME7 [PMID 1296212, 2440048, 3003500, 4762917, 4797019, 4822504 and 6 more].
LDHA catalyses a step that precedes the step catalysed by OXCT1 [PMID 4066712, 7814412, 10964512, 11756565]; OXCT2 [PMID 4066712, 7814412, 10964512, 11756565]; PC [PMID 6548474, 9927705, 15987839]; PDHA1 [PMID 9927705, 12372595, 15987839, 16436377]; PDHA2 [PMID 9927705, 12372595, 15987839, 16436377]; PDHB [PMID 9927705, 12372595, 15987839, 16436377]; PDHX [PMID 9927705, 12372595, 15987839, 16436377]; PKLR [PMID 1296212, 2440048, 3003500, 4762917, 4797019, 4822504 and 6 more]; PKM [PMID 1296212, 2440048, 3003500, 4762917, 4797019, 4822504 and 6 more]; SDHA [PMID 4066712, 6945861, 7814412]; SDHB [PMID 4066712, 6945861, 7814412]; SDHC [PMID 4066712, 6945861, 7814412]; SDHD [PMID 4066712, 6945861, 7814412]; SLC16A3 [PMID 10108, 21765, 1996957, 2440048, 3435492, 7835905 and 18 more]; SLC16A7 [PMID 10108, 21765, 2440048, 7835905, 8476015, 9425115 and 12 more]; SLC16A8 [PMID 1996957, 2440048, 3435492, 7835905, 8476015, 9425115 and 16 more]; SLC25A10 [PMID 4066712, 7814412, 14598172]; SLC7A6 [PMID 2440048, 11377399, 12739169, 15240094]; SLC7A9 [PMID 10108, 21765, 2440048, 11377399, 12739169, 15240094]; SUCLA2 [PMID 4066712, 7814412, 9765291]; SUCLG1 [PMID 4066712, 7814412, 9765291]; SUCLG2 [PMID 4066712, 7814412, 9765291]; UROD [PMID 4066712, 4424886, 4441366, 5099217, 7814412, 8329439 and 2 more].
LDHA controls consumption of (S)-lactate [PMID 2440048, 9927705, 11377399, 15240094, 15987839]; 2-hydroxybutyric acid [PMID 10108, 21765]; 2-oxobutanoate [PMID 10108, 21765]; 3-Mercapto-lactic acid [PMID 7054184]; 3-hydroxypyruvate [PMID 5635456, 14635115]; 3-mercaptopyruvate [PMID 7054184]; 4-oxobutanoate [PMID 4066712, 7814412]; glyoxylate [PMID 9038835, 9604807, 9783918, 12768081]; pyruvate [PMID 1996957, 2440048, 3435492, 9927705, 11276087, 11377399 and 5 more]; succinate(2-) [PMID 4066712, 7814412].
LDHA controls production of (S)-lactate [PMID 1996957, 2440048, 3435492, 9927705, 11276087, 11377399 and 5 more]; 2-hydroxybutyric acid [PMID 10108, 21765]; 2-oxobutanoate [PMID 10108, 21765]; 3-Mercapto-lactic acid [PMID 7054184]; 3-mercaptopyruvate [PMID 7054184]; 4-oxobutanoate [PMID 4066712, 7814412]; glycerate [PMID 5635456, 14635115]; oxalate(2-) [PMID 9038835, 9604807, 9783918, 12768081]; pyruvate [PMID 2440048, 9927705, 11377399, 15240094, 15987839]; succinate(2-) [PMID 4066712, 7814412].
LDHA is in a complex with LDHB [PMID 14681455, 15117937, 24816116, 31146503, 33505966].